T-box(Met) regulon
Pediococcus pentosaceus ATCC 25745, RegPrecise 3

Biological process: Amino acid metabolism
Effector: Met-tRNA
Regulator family: RF00230
Regulog: T-box(Met) - Lactobacillaceae
Regulator type: RNA regulatory element
Size: 4 genes in 2 operons
Method: comparative genomics reconstruction; positions are relative to the first gene's start codon

Regulated operons:
Operon metE2
  Element: AATGAAAGCAATGAG... at -337 (score 80.2)
  metE2 (PEPE_0496): Methionine synthase II, vitamin-B12 independent (EC 2.1.1.14)
Operon metN-metP-metQ
  Element: AACAAAGTATTAGAG... at -300 (score 96.2)
  metN (PEPE_1311): Methionine ABC transporter ATP-binding protein
  metP (PEPE_1310): Methionine ABC transporter permease protein
  metQ (PEPE_1309): Methionine ABC transporter substrate-binding protein
